Reaction: acetate + an aliphatic alcohol = an acetyl ester + H2O
Not balanced or not checked.
Compounds:
- acetate (MNXM26; chebi:30089), C2H3O2, charge -1, SMILES CC(=O)[O-]
- an aliphatic alcohol (MNXM94387; chebi:2571), H4O*, charge 0, SMILES [H]O[*]([H])([H])[H]
- an acetyl ester (MNXM729087; chebi:47622), C2H3O2*, charge 0, SMILES [*]OC(C)=O
- H2O (WATER; mnx:WATER), H2O, charge 0, SMILES [H]O[H]

The same reaction in each source database:
- Rhea: an acetyl ester + H2O = an aliphatic alcohol + acetate + H(+)

Names: acetylesterase
EC numbers: 3.1.1.6 (acetylesterase)
Source identifiers: Rhea 12957
MetaNetX MNXR165571
